Regulator: HBEGF
Type: protein
Organism: Homo sapiens
Identifier: Q99075
Protein name: Proheparin-binding EGF-like growth factor

Targets:
1. HBEGF up-regulates EGFR by binding. PMID 14967450
2. HBEGF up-regulates ERBB4 by binding. PMID 10209155, PMID 9135143